Relations of Homo sapiens SERTAD3 in Comparative Toxicogenomics Database, through Pathway Commons
Gene-to-gene relations here were derived automatically, often by joining two papers through a shared chemical. They need not mean that one gene acts on the other.

SERTAD3 has its expression controlled by INS [PMID 28628672].
SERTAD3 has its state changed by AQP7 [PMID 11972053, 32406909]; AQP9 [PMID 11972053, 19341753, 32406909]; AS3MT [PMID 28537708, 32406909]; CTSL [PMID 23968587, 32406909]; GSTO1 [PMID 16930657, 32406909]; PNP [PMID 12928150, 19248796, 32406909]; SLCO1B1 [PMID 16479312, 32406909].
SERTAD3 is affected by (-)-epigallocatechin 3-gallate [PMID 22079256]; 2-palmitoylglycerol [PMID 37199045]; 3-isobutyl-1-methyl-7H-xanthine [PMID 28628672]; CGP 52608 [PMID 28238834]; CH-223191 [PMID 29704546]; N(alpha)-methyl-L-tryptophan [PMID 31054353]; Vincristine [PMID 23649840]; Zinc deficiency [PMID 18593933]; acrylamide [PMID 32763439]; all-trans-retinoic acid [PMID 33167477]; alpha phellandrene [PMID 25075043]; amiodarone [PMID 19774075]; arsenite(3-) [PMID 32406909]; benzo[a]pyrene [PMID 27901495]; bisphenol F [PMID 28628672]; chromium(6+) [PMID 30690063]; cisplatin [PMID 27392435]; copper(II) sulfate [PMID 19549813]; dexamethasone [PMID 28628672]; indometacin [PMID 28628672]; leflunomide [PMID 28988120]; paracetamol [PMID 22230336]; potassium chromate [PMID 22079256, 22714537].
SERTAD3 is in a complex with G3BP1; RORA.